ModelSEED biochemistry: compounds

2-butylbutanoic acid (cpd28989): formula C8H15O2, charge -1, mass 144.213; SMILES CCCCC(CC)C(=O)[O-]; InChIKey OBETXYAYXDNJHR-UHFFFAOYSA-M; synonyms 2-ethyl-1-hexanoic acid; 2-ethylcaproate; 2-ethylcaproic acid; 2-ethylhexanoate; 2-ethylhexanoic acid; butylethylacetic acid; caproic acid, alpha-ethyl-; MetaCyc CPD-23008
(cyanomethyl)benzene (cpd28990): formula C8H7N, charge 0, mass 117.15; synonyms 2-phenylacetonitrile; alpha-cyanotoluene; alpha-tolunitrile; benzeneacetonitrile; benzyl cyanide; benzyl nitrile; phenylacetonitrile
2-phenylethylaldoxime (cpd28991): formula C9H11NO, charge 0, mass 149.192
6-(L-erythro-1,2-dihydroxy-3-triphosphooxypropyl)-7,8-dihydropterin (cpd28992): formula C9H16N5O13P3, charge 0, mass 495.172; synonyms 6-(L-erythro-1,2-dihydroxypropyl 3-triphosphate)-7,8-dihydropterin
indole-3-carboxylic acid beta-D-glucopyranosyl ester (cpd28993): formula C15H17NO7, charge 0, mass 323.302
6-hydroxyindole-3-carboxylic acd 6-O-beta-D-glucopyranoside (cpd28994): formula C15H17NO8, charge 0, mass 339.301
6-hydroxyindole-3-carboxylic acid beta-D-glucopyranosyl ester (cpd28995): formula C15H17NO8, charge 0, mass 339.301
UDP-D-xylo-4-keto-hexuronate (cpd28996): formula C15H18N2O12, charge 0, mass 418.313
dihydrozeatin riboside-5'-monophosphate (cpd28997): formula C15H24N5O8P, charge 0, mass 433.357
2'-O-Acetyl-ADP-ribose (cpd28998): formula C17H25N5O15P2, charge 0, mass 601.356
1-methoxyindole 3-carboxylic acid methyl ester (cpd28999): formula C11H11NO2, charge 0, mass 189.213
UDP-L-threo-4-pentosulose (cpd29000): formula C14H18N2O10, charge 0, mass 374.304
6-hydroxyindole-3-carboxylic acid 6-O-(6'-malonyl)beta-D-glucopyranoside (cpd29001): formula C18H19NO11, charge 0, mass 425.348
6-(2methoxybenzylamino)purine-9-beta-D-ribofuranoside (cpd29002): formula C18H21N5O5, charge 0, mass 387.394
dihidrozeatin riboside-O-glucoside (cpd29003): formula C20H31N5O10, charge 0, mass 501.492
quercetin 3-O-[6''-O-rhamnosyl)glucoside] 7-O-rhamnoside (cpd29004): formula C33H40O20, charge 0, mass 756.667
cyanidin 3-O-[2''-O-(xylosyl) glucoside] 5-O-(6'''-O-malonyl) glucoside (cpd29005): formula C35H41O23, charge 0, mass 829.695
cyanidin 3-O-[2''-O-(2'''-O-(sinapoyl) xylosyl) glucoside] 5-O-glucoside (cpd29006): formula C43H49O24, charge 0, mass 949.846
peonidin 3-[6-(3-glucosylcaffeyl)glucoside]-5-glucoside (cpd29007): formula C43H49O24, charge 0, mass 949.846
cyanidin 3-O-[2''-O-(xylosyl)-6''-O-(p-coumaroyl) glucoside] 5-O-malonylglucoside (cpd29008): formula C44H47O25, charge 0, mass 975.84
cyanidin 3-O-[2''-O-(xylosyl)-6''-O-(p-O-(glucosyl)-p-coumaroyl) glucoside] 5-O-glucoside (cpd29009): formula C47H55O27, charge 0, mass 1051.935
cyanidin 3-O-[2''-O-(2'''-O-(sinapoyl) xylosyl) 6''-O-(p-coumaroyl) glucoside] 5-O-glucoside (cpd29010): formula C52H55O26, charge 0, mass 1095.991
cyanidin 3-O-[2''-O-(2'''-O-(sinapoyl) xylosyl) 6''-O-(p-O-(glucosyl) p-coumaroyl) glucoside] 5-O-glucoside (cpd29011): formula C58H65O31, charge 0, mass 1258.133
isopentyenyladenine riboside monophoshate (cpd29013): formula C14H22N5O7P, charge 0, mass 403.331
CPDQT-375 (cpd29014): formula C14H22N5O8P, charge 0, mass 419.33
CPDQT-376 (cpd29015): formula C14H22N5O8P, charge 0, mass 419.33
3,3'-dihydroxy-beta,epsilon-carotene-4-one (cpd29016): formula C40H54O3, charge 0, mass 582.865; synonyms 4-ketolutein; beta,epsilon-caroten-4-one, 3,3'-dihydroxy-, (3R,3'R,6'R)-
5-O-[6'''-O-(malonyl) glucoside] (cpd29017): formula C50H57O30, charge 0, mass 1137.982; synonyms cyanidin 3-O-[2''-O-(xylosyl) 6''-O-(p-O-(glucosyl) p-coumaroyl) glucoside] 5-O-[6'''-O-(malonyl) glucoside]
25-hydroxypentacosanoate (cpd29019): formula C25H50O3, charge 0, mass 398.668; synonyms 25-hydroxypentacosanoic acid; reaction: pentacosanoate <=> 25-hydroxypentacosanoate (rxn37843)
C22:0-CoA (cpd29020): formula C43H74N7O17P3S, charge 0, mass 1086.076
13-heptacosanol (cpd29021): formula C27H56O, charge 0, mass 396.739; reaction: heptacosane <=> 13-heptacosanol (rxn28939)
14-heptacosanol (cpd29022): formula C27H56O, charge 0, mass 396.739; reaction: heptacosane <=> 14-heptacosanol (rxn28940)
14-nonacosanol (cpd29023): formula C29H60O, charge 0, mass 424.792; reaction: Nonacosane <=> 14-nonacosanol (rxn28937)
15-nonacosanol (cpd29024): formula C29H60O, charge 0, mass 424.792; reaction: Nonacosane <=> 15-nonacosanol (rxn28938)
15-hentriacontanol (cpd29025): formula C31H64O, charge 0, mass 452.846; reaction: Hentriacontane <=> 15-hentriacontanol (rxn28941)
16-hentriacontanol (cpd29026): formula C31H64O, charge 0, mass 452.846; reaction: Hentriacontane <=> 16-hentriacontanol (rxn28942)
CPDQT-430 (cpd29027): formula C9H11N2, charge 0, mass 146.191
Gifblaar poison (cpd29028): formula C2H3FO2, charge 0, mass 78.043; synonyms fluoroacetate
3,4-dihydrobenzoic acid-3-O-glucoside (cpd29029): formula C13H16O9, charge 0, mass 316.264; synonyms 3,4-dihydroxybenzoate-3-O-glucoside; protocatechuate-3-O-glucoside
4-HBA (cpd29030): formula C7H6O3, charge 0, mass 138.123
2,6-DHBA (cpd29031): formula C7H6O4, charge 0, mass 154.122; synonyms 2,6-Dihydroxybenzoic acid; 2,6-dihydroxybenzoate
benzoic acid ester (cpd29032): 
benzoic acid 2-O-glucoside (cpd29033): 
CPDQT-447 (cpd29034): 
benzoic acid 3-O-glucoside (cpd29035): 
3-hydroxybenzoic acid glucose ester (cpd29036): 
benzoic acid 4-O-glucoside (cpd29037): 
4-hydroxybenzoic acid glucose ester (cpd29038): 
2-hydroxybenzoic acid 3-O-glucoside (cpd29039): 
2-hydroxybenzoic acid 4-O-glucoside (cpd29040): 
2-hydroxybenzoic acid 5-O-glucoside (cpd29041): 
4-hydroxybenzoic acid 3-O-glucoside (cpd29042): 
3-hydroxybenzoic acid 4-O-glucoside (cpd29043): 
3,4-dihydroxybenzoic acid glucose ester (cpd29044): 
(9Z,12Z,15Z)-2-hydroperoxyoctadeca-9,12,15-trienoic acid (cpd29045): formula C18H30O4, charge 0, mass 310.433; synonyms 2-R-hydroperoxy-(9,12,15)-linolenic acid; 2-R-hydroperoxy-(9Z,12Z,15Z)-octadecatrienoic acid; 2-R-hydroperoxy-9Z,12Z,15Z-octadecatrienoate; 2-R-hydroperoxy-all-cis-9,12,15-octadecatrienoic acid; 2-R-hydroperoxy-linolenate; 2-R-hydroperoxy-linolenic acid; reaction: O2 + H+ + Linolenate <=> (9Z,12Z,15Z)-2-hydroperoxyoctadeca-9,12,15-trienoic acid (rxn28960)
8-methoxypsoralen (cpd29047): formula C12H8O4, charge 0, mass 216.193; reaction: 8-methoxypsoralen <=> 5-hydroxy-8-methoxypsoralen (rxn28964)
5-hydroxy-8-methoxypsoralen (cpd29048): formula C12H8O5, charge 0, mass 232.192; reaction: 8-methoxypsoralen <=> 5-hydroxy-8-methoxypsoralen (rxn28964)
1-hydroxy-3-indolylmethyl glucosinolate (cpd29049): formula C16H19N2O10S2, charge 0, mass 463.453; synonyms 1-hydroxy-indol-3-yl-methylglucosinolate; reaction: 1-hydroxy-3-indolylmethyl glucosinolate <=> Neoglucobrassicin (rxn28965)
TAG(18:1(9Z)/18:1(9Z)/18:3(9Z,12Z,15Z)) (cpd29050): synonyms TG(18:1(9Z)/18:1(9Z)/18:3(9Z,12Z,15Z))
1-(9Z,12Z-octadecadienoyl)-2-hexadecanoyl-glycero-3-phosphate (cpd29051): formula C37H67O8P, charge -2, mass 670.905; synonyms 1-18:2(9Z,12Z)-2-16:0-phosphatidate; 1-18:2(9Z,12Z)-2-16:0-phosphatidic acid; 18:2(9Z,12Z)-16:0-PA; PA(18:2(9Z,12Z)/16:0)
1-16:0-2-18:3(9Z,12Z,15Z)-phosphatidate (cpd29052): formula C37H65O8P, charge -2, mass 668.889; synonyms 1-16:0-2-18:3(9Z,12Z,15Z)-phosphatidic acid; 1-hexadecanoyl-2-(9Z,12Z,15Z-octadecatrienoyl)-glycero-3-phosphate; 16:0-18:3(9Z,12Z,15Z)-PA; PA(16:0/18:3(9Z,12Z,15Z))
1-(9Z,12Z-octadecadienoyl)-2-(11Z-eicosenoyl)-glycero-3-phosphocholine (cpd29053): formula C46H86NO8P, charge 0, mass 812.161; synonyms 1-18:2(9Z,12Z)-2-20:1(11Z)-phosphatidylcholine; 18:2(9Z,12Z)-20:1(11Z)-PC; PC(18:2(9Z,12Z)/20:1(11Z))
1,2-dihexadecanoyl-sn-glycero-3-phosphoethanolamine (cpd29054): formula C37H74NO8P, charge 0, mass 691.967; synonyms 1,2-dipalmitoyl-3-sn-phosphatidylethanolamine; 1-16:0-2-16:0-phosphatidylethanolamine; 16:0-16:0-PE; DPPE; PE(16:0/16:0)
1,2-di-(9Z-hexadecenoyl)-sn-glycero-3-phosphoethanolamine (cpd29055): formula C37H70NO8P, charge 0, mass 687.936; synonyms 1,2-dipalmitoleoyl-3-sn-phosphatidylethanolamine; 1-16:1(9Z)-2-16:1(9Z)-phosphatidylethanolamine; 16:1(9Z)-16:1(9Z)-PE; PE(16:1(9Z)/16:1(9Z))
1-16:0-2-16:1(9Z)-phosphatidylethanolamine (cpd29056): formula C37H72NO8P, charge 0, mass 689.951; synonyms 1-hexadecanoyl-2-(9Z-hexadecenoyl)-glycero-3-phosphoethanolamine; 16:0-16:1(9Z)-PE; PE(16:0/16:1(9Z))
1-(9Z,12Z,15Z-octadecatrienoyl)-2-(9Z,12Z-octadecadienoyl)-glycero-3-phosphoethanolamine (cpd29057): formula C42H74NO8P, charge 0, mass 752.022; synonyms 1-18:3(9Z,12Z,15Z)-2-18:2(9Z,12Z)-phosphatidylethanolamine; 18:3(9Z,12Z,15Z)-18:2(9Z,12Z)-PE; PE(18:3(9Z,12Z,15Z)/18:2(9Z,12Z))
18:1(9Z)-18:2(9Z,12Z)-PG (cpd29060): formula C42H76O10P, charge 0, mass 772.03; synonyms PG(18:1(9Z)/18:2(9Z,12Z)); phosphatidylglycerol(18:1(9Z)/18:2(9Z,12Z))
18:2(9Z,12Z)-18:1(9Z)-PG (cpd29061): formula C42H76O10P, charge 0, mass 772.03; synonyms PG(18:2(9Z,12Z)/18:1(9Z)); phosphatidylglycerol(18:2(9Z,12Z)/18:1(9Z))
1,2-di-(9Z,12Z-octadecadienoyl)-sn-glycero-3-phospho-(1'-sn-glycerol) (cpd29062): formula C42H74O10P, charge 0, mass 770.014; synonyms 18:2(9Z,12Z)-18:2(9Z,12Z)-PG; PG(18:2(9Z,12Z)/18:2(9Z,12Z)); dilinoleoylphosphatidylglycerol; phosphatidylglycerol(18:2(9Z,12Z)/18:2(9Z,12Z))
1-(9Z-octadecenoyl)-2-(9Z,12Z,15Z-octadecatrienoyl)-glycero-3-phospho-(1'-sn-glycerol) (cpd29063): formula C42H74O10P, charge 0, mass 770.014; synonyms 18:1(9Z)-18:3(9Z,12Z,15Z)-PG; PG(18:1(9Z)/18:2(9Z,12Z,15Z)); phosphatidylglycerol(18:1(9Z)/18:2(9Z,12Z,15Z))
1-(9Z,12Z,15Z-octadecatrienoyl)-2-(9Z-octadecenoyl)-glycero-3-phospho-(1'-sn-glycerol) (cpd29064): formula C42H74O10P, charge 0, mass 770.014; synonyms 18:3(9Z,12Z,15Z)-18:1(9Z)-PG; PG(18:3(9Z,12Z,15Z)/18:1(9Z)); phosphatidylglycerol(18:3(9Z,12Z,15Z)/18:1(9Z))
18:2(9Z,12Z)-18:3(9Z,12Z,15Z)-PG (cpd29065): formula C42H72O10P, charge 0, mass 767.999; synonyms PG(18:2(9Z,12Z)/18:2(9Z,12Z,15Z)); phosphatidylglycerol(18:2(9Z,12Z)/18:2(9Z,12Z,15Z))
18:3(9Z,12Z,15Z)-18:2(9Z,12Z)-PG (cpd29066): formula C42H72O10P, charge 0, mass 767.999; synonyms PG(18:2(9Z,12Z,15Z)/18:2(9Z,12Z)); phosphatidylglycerol(18:2(9Z,12Z,15Z)/18:2(9Z,12Z))
18:3(9Z,12Z,15Z)-18:3(9Z,12Z,15Z)-PG (cpd29067): formula C42H70O10P, charge 0, mass 765.983; synonyms PG(18:3(9Z,12Z,15Z)/18:3(9Z,12Z,15Z)); phosphatidylglycerol(18:3(9Z,12Z,15Z)/18:3(9Z,12Z,15Z))
18:2 cholesteryl ester (cpd29068): formula C45H76O2, charge 0, mass 649.094; synonyms 18:2(9Z,12Z)-CE; CE(18:2(9Z,12Z)); CE(18:2); cholest-5-en-3B-yl (9Z,12Z-octadecadienoate); cholesteryl ester 18:2
1-(9Z,12Z,15Z-octadecatrienoyl)-2-(9Z,12Z-octadecadienoyl)-glycero-3-phosphate (cpd29070): formula C39H65O8P, charge -2, mass 692.911; synonyms 1-18:3(9Z,12Z,15Z)-2-18:2(9Z,12Z)-phosphatidate; 1-18:3(9Z,12Z,15Z)-2-18:2(9Z,12Z)-phosphatidic acid; 18:3(9Z,12Z,15Z)-18:2(9Z,12Z)-PA
(+)-hydantocidin (cpd29071): formula C7H10N2O6, charge 0, mass 218.166
CPDQT-50 (cpd29072): formula C30H50O, charge 0; SMILES C[C@H]1[C@H](C)CC[C@]2(C)CC[C@]3(C)C4=CC[C@H]5C(C)(C)[C@@H](O)CC[C@]5(C)[C@H]4CC[C@@]3(C)[C@H]12; InChIKey TZVDWGXUGGUMCE-JVHXOXOBSA-N; synonyms (-)-bauerenol; (3S,4aR,6bS,8aR,11R,12S,12aR,12bS,14aR,14bR)-4,4,6b,8a,11,12,12b,14b-Octamethyl-1,2,3,4,4a,5,6b,7,8,8a,9,10,11,12,12a,12b,13,14,14a,14b-icosahydro-3-picenol; D:C-friedours-7-en-3-ol, (3beta)-; bauerenol; baurenol; MetaCyc CPDQT-50; reaction: Squalene 2,3-oxide => CPDQT-50 (rxn28912)
beta-seco-amyrin (cpd29073): formula C30H50O, charge 0, mass 426.724; reaction: Squalene 2,3-oxide <=> beta-seco-amyrin (rxn37830)
3-[(8Z)-pentadec-8-en-1-yl]benzene-1,2-diol (cpd29074): formula C21H34O2, charge 0, mass 318.498; synonyms urushiol; reaction: Ginkgoic acid <=> CO2 + 3-[(8Z)-pentadec-8-en-1-yl]benzene-1,2-diol (rxn28846)
alpha-seco-amyrin (cpd29079): formula C30H50O, charge 0, mass 426.724; reaction: Squalene 2,3-oxide <=> alpha-seco-amyrin (rxn37831)
1,2-dihexadecanoyl-3-(9Z,12Z-octadecadienoyl)-sn-glycerol (cpd29081): formula C53H98O6, charge 0, mass 831.354; synonyms 1-16:0-2-16:0-3-18:2(9Z,12Z)-triacylglyceride; 16:0-16:0-18:2(9Z,12Z)-TAG; TG(16:0/16:0/18:2(9Z,12Z))